kctd13 (ZFIN:ZDB-GENE-060825-162)
Organism: Danio rerio
Type: Gene Ontology causal activity model

Annotated activities:
- kctd13 acts causally upstream of or within neural precursor cell proliferation [mutant phenotype: PMID 22596160]
- kctd13 acts causally upstream of or within head development [mutant phenotype: PMID 25937446]
- kctd13 acts causally upstream of or within brain development [mutant phenotype: PMID 22566537]
- kctd13 acts causally upstream of or within positive regulation of apoptotic process [mutant phenotype: PMID 22596160]
- kctd13 acts causally upstream of or within central nervous system projection neuron axonogenesis [mutant phenotype: PMID 22566537]